Characterization of Phospholipids in Insulin Secretory Granules and Mitochondria in Pancreatic Beta Cells and Their Changes with Glucose Stimulation.
Characterization of Phospholipids in Insulin Secretory Granules and Mitochondria in Pancreatic Beta Cells and Their Changes with Glucose Stimulation. Michael J. MacDonald, et al. J Biol Chem. 2015 Apr 24;290(17):11075-11092. PMC4409267, FIGURE 1

Anaplerosis pathway via PC and ATP citrate lyase and the acetoacetate pathway via succinyl-CoA:3-ketoacid-CoA transferase and acetoacetyl-CoA synthetase of acyl group transfer from mitochondria to the cytosol for (phospho)lipid synthesis in the beta cell. ACAA1 and -2, acetyl-CoA acyltransferase 1 and 2, respectively; ACAT1 and -2, acetyl-CoA acetyltransferase 1 and 2, respectively; PDC, pyruvate dehydrogenase complex; SCOT, succinyl-CoA:3-ketoacid-CoA transferase; PC, pyruvate carboxylase (left) and phosphatidylcholine (right); CDP-DAG, cytidine diphosphide-diacylglycerol; DAG, diacylglycerol; DHAP, dihydroxyacetone phosphate; Gly-3-P, glycerol-3-phosphate; PA, phosphatidic acid. The intracellular locations of steps of synthesis of individual phospholipids occur in several organelles. The intracellular locations of phospholipid syntheses are not depicted in this figure.

Possible Homo sapiens genes, matched automatically to the figure's text: PC, PDC, ACAT1, ACAA2, FAS, ACAT2, ACAA1
